Organism: Homo sapiens
Category: Metabolite Pathway / Metabolic

Summary
The electron transport chain in mitochondria leads to the transport of hydrogen ions across the inner membrane of the mitochndria, and this proton gradient is eventually used in the production of ATP. Electrons travel down a chain of electron carriers in the inner mitochondrial membrane, ending with oxygen. The outer membrane of the mitochondrion is permeable to ions and other small molecules and nothing in this pathway requires a specific transporter to enter into the intermembrane space. However, the inner membrane is only permeable to water, oxygen and carbon dioxide, and all other molecules, including protons, require transport proteins. Phosphate is able to enter the mitochondrial matrix via the glucose-6-phosphate translocase, and ADP is able to enter the matrix as ATP leaves it via the ADP/ATP translocase 1 protein. Electrons donated by NADH can enter the electron transport chain as NADH dehydrogenase, known as complex I, facilitates their transfer to ubiquinone, also known as coenzyme Q10. As this occurs, the coenzyme Q10 becomes reduced to form ubiquinol, and protons are pumped from the intermembrane space to the matrix. Lower energy electrons can also be donated to complex II, which includes succinate dehydrogenase and contains FAD. These electrons move from succinic acid to the FAD in the enzyme complex, and then to coenzyme Q10, which is reduced to ubiquinol. Throughout this, succinic acid from the citric acid cycle is converted to fumaric acid, which then returns to the citric acid cycle. This step, unlike the others in the electron transport chain, does not result in any protons being pumped from the matrix to the intermembrane space. Regardless of which complex moved the electrons to coenzyme Q10, the cytochrome b-c1 complex, also known as complex III, catalyzes the movement of electrons from ubiquinol to cytochrome c, oxidizing ubiquinol to ubiquinone and reducing cytochrome c. This process also leads to the pumping of hydrogen ions into the intermembrane space. Finally, the transfer of electrons from the reduced cytochrome c is catalyzed by cytochrome c oxidase, also known as complex IV of the electron transport chain. This reaction oxidizes cytochrome c for further electron transport, and transfers the electrons to oxygen, forming molecules of water. This reaction also allows protons to be pumped across the membrane. The proton gradient that is built up through the electron transport chain allows protons to flow through the ATP synthase proteins in the mitochondrial inner membrane, providing the energy required to synthesize ATP from ADP.

Reactions and transport
1. Adenosine diphosphate [Mitochondrial Matrix] + Hydrogen Ion [Mitochondrial Outer Membrane] => Adenosine triphosphate [Mitochondrial Matrix] + Hydrogen Ion [Mitochondrial Matrix]; catalyst: ATP synthase subunit alpha, mitochondrial (ATP5F1A), ATP synthase lipid-binding protein, mitochondrial (ATP5MC2), ATP synthase subunit a (MT-ATP6), ATP synthase subunit gamma, mitochondrial (ATP5F1C), ATP synthase subunit beta, mitochondrial (ATP5F1B), ATP synthase subunit epsilon, mitochondrial (ATP5F1E), ATP synthase subunit delta, mitochondrial (ATP5F1D), ATP synthase subunit b, mitochondrial (ATP5PB)
2. Cytochrome c [Mitochondrial Matrix] + Hydrogen Ion [Mitochondrial Matrix] + Water [Mitochondrial Matrix] => Cytochrome c [Mitochondrial Matrix] + Oxygen [Mitochondrial Intermembrane Space] + Hydrogen Ion [Mitochondrial Matrix] + Hydrogen Ion [Mitochondrial Intermembrane Space]; catalyst: Cytochrome c oxidase subunit 1 (MT-CO1) in Mitochondrial Inner Membrane; EC 1.9.3.1
3. Transport: Adenosine diphosphate [Cytosol] => Adenosine diphosphate [Mitochondrial Outer Membrane]
4. Transport: Adenosine triphosphate [Mitochondrial Outer Membrane] => Adenosine triphosphate [Cytosol]
5. Transport: Adenosine diphosphate [Mitochondrial Outer Membrane] + Adenosine triphosphate [Mitochondrial Matrix] => Adenosine triphosphate [Mitochondrial Outer Membrane] + Adenosine diphosphate [Mitochondrial Matrix]; transporter: ADP/ATP translocase 1 (SLC25A4)
6. Transport: Phosphate [Mitochondrial Outer Membrane] => Phosphate [Mitochondrial Matrix]; transporter: Glucose-6-phosphate translocase (SLC37A4)
7. Transport: Phosphate [Cytosol] => Phosphate [Mitochondrial Outer Membrane]
8. NAD + D-Glyceraldehyde 3-phosphate => Phosphate + NADH + Glyceric acid 1,3-biphosphate; catalyst: Glyceraldehyde-3-phosphate dehydrogenase (GAPDH); in Cytosol
9. Ubiquinol-8 [Mitochondrial Inner Membrane] + Hydrogen Ion [Mitochondrial Matrix] + Cytochrome c [Mitochondrial Matrix] => Coenzyme Q10 [Mitochondrial Inner Membrane] + Hydrogen Ion [Mitochondrial Intermembrane Space] + Cytochrome c [Mitochondrial Matrix]; catalyst: Cytochrome b-c1 complex subunit 1, mitochondrial (UQCRC1) in Mitochondrial Inner Membrane
10. Coenzyme Q10 + Succinic acid => Ubiquinol-8 + Fumaric acid; catalyst: Succinate dehydrogenase (SDHC, SDHB, SDHD, SDHA); EC 1.3.5.1; in Mitochondrial Inner Membrane
11. Coenzyme Q10 [Mitochondrial Intermembrane Space] + Hydrogen Ion [Mitochondrial Intermembrane Space] + NADH [Mitochondrial Matrix] => Ubiquinol-8 [Mitochondrial Intermembrane Space] + Hydrogen Ion [Mitochondrial Matrix] + NAD [Mitochondrial Matrix]; catalyst: NADH dehydrogenase [ubiquinone] 1 alpha subcomplex subunit 1 (NDUFA1)
12. Coenzyme Q10 + Glycerol 3-phosphate => Ubiquinol-8 + Dihydroxyacetone phosphate; catalyst: Glycerol-3-phosphate dehydrogenase, mitochondrial (GPD2); EC 1.1.5.3; in Mitochondrial Intermembrane Space
13. Transport: Dihydroxyacetone phosphate [Mitochondrial Intermembrane Space] => Dihydroxyacetone phosphate [Cytosol]
14. Dihydroxyacetone phosphate + NADH => NAD + Glycerol 3-phosphate; in Cytosol
15. Transport: Glycerol 3-phosphate [Mitochondrial Intermembrane Space] => Glycerol 3-phosphate [Cytosol]

Linked pathways
Citric Acid Cycle (SMP0000057) via Fumaric acid, Succinic acid; Gluconeogenesis (SMP0000128) via D-Glyceraldehyde 3-phosphate, Glyceric acid 1,3-biphosphate

Proteins
ATP synthase subunit b, mitochondrial (ATP5PB, P24539); Succinate dehydrogenase [ubiquinone] flavoprotein subunit, mitochondrial (SDHA, P31040); Cytochrome c (CYCS, P99999); ATP synthase subunit alpha, mitochondrial (ATP5F1A, P25705); Succinate dehydrogenase [ubiquinone] cytochrome b small subunit, mitochondrial (SDHD, O14521); Succinate dehydrogenase cytochrome b560 subunit, mitochondrial (SDHC, Q99643); ATP synthase subunit beta, mitochondrial (ATP5F1B, P06576); ATP synthase subunit epsilon, mitochondrial (ATP5F1E, P56381); ATP synthase subunit gamma, mitochondrial (ATP5F1C, P36542); Cytochrome b-c1 complex subunit 1, mitochondrial (UQCRC1, P31930); NADH dehydrogenase [ubiquinone] 1 alpha subcomplex subunit 1 (NDUFA1, O15239); ADP/ATP translocase 1 (SLC25A4, P12235); ATP synthase lipid-binding protein, mitochondrial (ATP5MC2, Q06055); ATP synthase subunit delta, mitochondrial (ATP5F1D, P30049); ATP synthase subunit a (MT-ATP6, P00846); Cytochrome c oxidase subunit 1 (MT-CO1, P00395); Succinate dehydrogenase [ubiquinone] iron-sulfur subunit, mitochondrial (SDHB, P21912); Glycerol-3-phosphate dehydrogenase, mitochondrial (GPD2, P43304); Glucose-6-phosphate translocase (SLC37A4, O43826); Glyceraldehyde-3-phosphate dehydrogenase (GAPDH, P04406)

Metabolites
Adenosine diphosphate; Adenosine triphosphate; Coenzyme Q10; D-Glyceraldehyde 3-phosphate; Dihydroxyacetone phosphate; Fumaric acid; Glyceric acid 1,3-biphosphate; Glycerol 3-phosphate; Hydrogen Ion; NAD; NADH; Oxygen; Phosphate; Succinic acid; Ubiquinol-8; Water

References
PMID 29673555, PMID 8065448, PMID 19026783, PMID 9478928, PMID 8203750, PMID 10775262, PMID 10416019, PMID 14695915, PMID 7940677, PMID 9428641, PMID 9856496, PMID 10026167, PMID 27693233, PMID 25732997, PMID 2823266

Pathway: Mitochondrial Electron Transport Chain (SMP0000355, PW000165)